Curated chemical-gene interactions, Comparative Toxicogenomics Database
Organism: Gallus gallus

The compound binds to protein:
- CHRNA7 (PMID 19627445)

Compound: methyllycaconitine (MeSH C054634)
